PINK1 mutation
KEGG variant 65018v1, Homo sapiens
Type: Loss of function
Gene: PINK1  PTEN induced kinase 1

Variations
* mutations; OmimVar: 608309

Networks
* Parkinson disease (nt06463)
* Pathways of neurodegeneration (nt06466)
* Mitophagy (nt06536)

Diseases
* Parkinson disease (H00057)
* Parkinsonian syndrome (H01600)

References
* Silvestri L et al. Mitochondrial import and enzymatic activity of PINK1 mutants associated to recessive parkinsonism. Hum Mol Genet 14:3477-92 (2005) doi:10.1093/hmg/ddi377
* Hatano Y et al. Novel PINK1 mutations in early-onset parkinsonism. Ann Neurol 56:424-7 (2004) doi:10.1002/ana.20251
